Relations of Homo sapiens ANKRD17 in Comparative Toxicogenomics Database, through Pathway Commons
Gene-to-gene relations here were derived automatically, often by joining two papers through a shared chemical. They need not mean that one gene acts on the other.

ANKRD17 has its state changed by OGA.
ANKRD17 is affected by 1,8-cineole [PMID 36331666]; 17beta-estradiol [PMID 31614463]; Aflatoxin B2 alpha [PMID 30157460]; FR900359 [PMID 37730182]; N(alpha)-methyl-L-tryptophan [PMID 31054353]; aflatoxin B1 [PMID 27153756]; all-trans-retinoic acid [PMID 15498508]; aristolochic acid A [PMID 33212167]; benzo[a]pyrene [PMID 30157460]; benzo[a]pyrene diol epoxide I [PMID 19150397, 26238291]; bisphenol A [PMID 31601247, 31629898]; cadmium dichloride [PMID 24527689]; caffeine [PMID 35688186]; coumarin [PMID 35688186]; dicrotophos [PMID 28302478]; doxorubicin [PMID 29803840]; enzyme inhibitor [PMID 23301498]; hydroquinone O-beta-D-glucopyranoside [PMID 17103032]; irinotecan [PMID 18927307]; ivermectin [PMID 32959892]; myristicin [PMID 24792648]; paracetamol [PMID 21420995]; pentanal [PMID 26079696]; phenol red [PMID 31629898]; ribonucleotide.
ANKRD17 is affected by sodium arsenite [PMID 30528433, 33939924]; tamibarotene [PMID 15498508].
ANKRD17 is in a complex with CAPRIN1.